Organism: Bacillus cereus (strain ATCC 14579 / DSM 31 / CCUG 7414 / JCM 2152 / NBRC 15305 / NCIMB 9373 / NCTC 2599 / NRRL B-3711)

Sub-pathway: L-valine from pyruvate
Step 2 of 4: Ketol-acid reductoisomerase (NADP(+)) 1, gene ilvC1 (BC_1399), UniProt Q81G13, EC 1.1.1.86
  (2R)-2,3-dihydroxy-3-methylbutanoate + NADP(+) = (2S)-2-acetolactate + NADPH + H(+) [RHEA:22068]
  (2R,3R)-2,3-dihydroxy-3-methylpentanoate + NADP(+) = (S)-2-ethyl-2-hydroxy-3-oxobutanoate + NADPH + H(+) [RHEA:13493]
  Cofactors: Mg(2+)
  Evidence for the pathway: by sequence model
Step 2 of 4: Ketol-acid reductoisomerase (NADP(+)) 2, gene ilvC2 (BC_1779), UniProt Q81F27, EC 1.1.1.86
  (2R)-2,3-dihydroxy-3-methylbutanoate + NADP(+) = (2S)-2-acetolactate + NADPH + H(+) [RHEA:22068]
  (2R,3R)-2,3-dihydroxy-3-methylpentanoate + NADP(+) = (S)-2-ethyl-2-hydroxy-3-oxobutanoate + NADPH + H(+) [RHEA:13493]
  Cofactors: Mg(2+)
  Function: Involved in the biosynthesis of branched-chain amino acids (BCAA). Catalyzes an alkyl-migration followed by a ketol-acid reduction of (S)-2-acetolactate (S2AL) to yield (R)-2,3-dihydroxy-isovalerate. In the isomerase reaction, S2AL is rearranged via a Mg-dependent methyl migration to produce 3-hydroxy-3-methyl-2-ketobutyrate (HMKB). In the reductase reaction, this 2-ketoacid undergoes a metal-dependent reduction by NADPH to yield (R)-2,3-dihydroxy-isovalerate.
  Evidence for the pathway: by sequence model
Step 3 of 4: Dihydroxy-acid dehydratase, gene ilvD (BC_1780), UniProt Q81F26, EC 4.2.1.9
  (2R)-2,3-dihydroxy-3-methylbutanoate => 3-methyl-2-oxobutanoate + H2O [RHEA:24809]
  (2R,3R)-2,3-dihydroxy-3-methylpentanoate => (S)-3-methyl-2-oxopentanoate + H2O [RHEA:27694]
  Cofactors: [2Fe-2S] cluster, Mg(2+)
  Evidence for the pathway: by sequence model

Pathway: L-valine biosynthesis (amino-acid biosynthesis) in Bacillus cereus (strain ATCC 14579 / DSM 31 / CCUG 7414 / JCM 2152 / NBRC 15305 / NCIMB 9373 / NCTC 2599 / NRRL B-3711).
